EC 1.2.1.B8: 5'-hydroxyaverantin dehydrogenase (NADP+) (BRENDA)
Reaction: 5'-hydroxyaverantin + NADP+ = (1'S)-5'-oxoaverantin + NADPH + H+
Class: Oxidoreductases > Acting on the aldehyde or oxo group of donors > With NAD+ or NADP+ as acceptor
Synonyms: Lac-HAVN dehydrogenase

Sakuno, E.; Kameyama, M.; Nakajima, H.; Yabe, K. Purification and gene cloning of a dehydrogenase from Lactobacillus brevis that catalyzes a reaction involved in aflatoxin biosynthesis (2008), Biosci. Biotechnol. Biochem., 72, 724-734.
Organisms: Levilactobacillus brevis, Levilactobacillus brevis IFO 12005
Natural substrates and products: 5'-hydroxyaverantin + NADP+ -> (1'S)-5'-oxoaverantin + NADPH + H+ (the enzyme catalyzes a reaction in aflatoxin biosynthesis) [Levilactobacillus brevis, Levilactobacillus brevis IFO 12005]
Substrates and products: 5'-hydroxyaverantin + NADP+ -> (1'S)-5'-oxoaverantin + NADPH + H+ (a mixture of two diastereomers, (1'S,5'R)-hydroxyaverantin and (1'S,5'S)-hydroxyaverantin) [Levilactobacillus brevis, Levilactobacillus brevis IFO 12005]; no activity with nidurufin, averantin, and 6-phenylhexal-1-ol [Levilactobacillus brevis, Levilactobacillus brevis IFO 12005]
Cofactors: NADP+ (no activity with NAD+) [Levilactobacillus brevis]
KM: 0.0426 mM for 5'-hydroxyaverantin (pH 7.5, 37°C) [Levilactobacillus brevis]
Specific activity: 0.552 µmol/min/mg (pH 7.5, 37°C) [Levilactobacillus brevis]
Subunits: x * 33000, SDS-PAGE [Levilactobacillus brevis]; x * 25873, calculated from sequence, TOF MS analysis [Levilactobacillus brevis]
Molecular weight: 25873 Da (x * 25873, calculated from sequence, TOF MS analysis) [Levilactobacillus brevis]; 33000 Da (x * 33000, SDS-PAGE) [Levilactobacillus brevis]; 100000 Da (gel filtration) [Levilactobacillus brevis]
pH optimum: 7-8 [Levilactobacillus brevis]; 7.5 (assay at) [Levilactobacillus brevis]
pH range: 6.5-8.5 (pH 6.5: about 75% of maximal activity, pH 8.5: about 30% of maximal activity) [Levilactobacillus brevis]
Temperature optimum: 37 °C (assay at) [Levilactobacillus brevis]; 40.55 °C [Levilactobacillus brevis]
Temperature range: 35-60 °C (35°C: about 65% of maximal activity, 60°C: about 30% of maximal activity) [Levilactobacillus brevis]
Names used: Lac-HAVN dehydrogenase [Levilactobacillus brevis]